ELK1, c-FOS, c-JUN complex

Organism: Homo sapiens

Regulation
Mitogen-activated protein kinase 14 activates (+) ELK1, c-FOS, c-JUN complex

Subunits
Proto-oncogene c-Fos (FOS, UniProt P01100). Nuclear phosphoprotein which forms a tight but non-covalently linked complex with the JUN/AP-1 transcription factor. In the heterodimer, FOS and JUN/AP-1 basic regions each seems to interact with symmetrical DNA half sites. On TGF-beta activation, forms a multimeric SMAD3/SMAD4/JUN/FOS complex at the AP1/SMAD-binding site to regulate TGF-beta-mediated signaling. Has a critical function in regulating the development of cells destined to form and maintain the skeleton. It is thought to have an important role in signal transduction, cell proliferation and differentiation. In growing cells, activates phospholipid synthesis, possibly by activating CDS1 and PI4K2A. This activity requires Tyr-dephosphorylation and association with the endoplasmic reticulum.
Transcription factor AP-1 (JUN, UniProt P05412). Transcription factor that recognizes and binds to the enhancer heptamer motif 5'-TGA[CG]TCA-3'. Promotes activity of NR5A1 when phosphorylated by HIPK3 leading to increased steroidogenic gene expression upon cAMP signaling pathway stimulation. Involved in activated KRAS-mediated transcriptional activation of USP28 in colorectal cancer (CRC) cells (PubMed:24623306). Binds to the USP28 promoter in colorectal cancer (CRC) cells (PubMed:24623306).
ETS domain-containing protein Elk-1 (ELK1, UniProt P19419). Transcription factor that binds to purine-rich DNA sequences. Forms a ternary complex with SRF and the ETS and SRF motifs of the serum response element (SRE) on the promoter region of immediate early genes such as FOS and IER2. Induces target gene transcription upon JNK-signaling pathway stimulation (By similarity).